Organism: Schizosaccharomyces pombe
Source: Gene Ontology annotations (PomBase)

Repressed targets (1):
- ppa2 (SPBC16H5.07c), serine/threonine protein phosphatase PP2A catalytic subunit Ppa2: target of protein serine/threonine phosphatase inhibitor activity, direct assay, during or as part of positive regulation of G2/M transition of mitotic cell cycle involved in cellular response to nitrogen starvation, PMID 26776736

Protein: igo1
Regulator gene: SPAC10F6.16, serine/threonine protein phosphatase inhibitor Igo1
